Pathway figure: Effect of praziquantel on the differential expression of mouse hepatic genes and parasite ATP binding cassette transporter gene family members during Schistosoma mansoni infection
Paper: Effect of praziquantel on the differential expression of mouse hepatic genes and parasite ATP binding cassette transporter gene family members during Schistosoma mansoni infection. Melissa C. Sanchez, et al. PLoS Negl Trop Dis. 2017 Jun;11(6):e0005691. PMC5501684, F4
Text mining of the figure suggests these Homo sapiens genes: IFNR, AR, ATD, CAD, CD4, TH, CA1, CD40, CDA, IL4

Caption: Signaling events in the T cell maturation and differentiation pathway at (A) 32, (B) 35, (C) 39 and (D) 46 days in infected Vh treated (Sm_Vh) mice. Increasing expression in infected mice relative to uninfected mice is indicated by deeper blue shading. None of the genes indicated were down-regulated. Non-expression and non-differential expression is indicated by a lack of shading.
